RHEA:29851: UDP-N-acetyl-alpha-D-galactosamine + H2O = N-acetyl-alpha-D-galactosamine 1-phosphate + UMP + 2 H(+)

Left side:
- UDP-N-acetyl-alpha-D-galactosamine [UDP-N-acetyl-α-D-galactosamine(2−)]: CHEBI:67138; formula C17H25N3O17P2, charge -2; SMILES CC(=O)N[C@H]1[C@@H](OP(=O)([O-])OP(=O)([O-])OC[C@H]2O[C@@H](n3ccc(=O)[nH]c3=O)[C@H](O)[C@@H]2O)O[C@H](CO)[C@H](O)[C@@H]1O
- H2O [water]: CHEBI:15377; formula H2O, charge 0; SMILES O
Right side:
- N-acetyl-alpha-D-galactosamine 1-phosphate [N-acetyl-α-D-galactosamine 1-phosphate(2−)]: CHEBI:61970; formula C8H14NO9P, charge -2; SMILES CC(=O)N[C@H]1[C@@H](OP(=O)([O-])[O-])O[C@H](CO)[C@H](O)[C@@H]1O
- UMP [uridine 5'-monophosphate(2−)]: CHEBI:57865; formula C9H11N2O9P, charge -2; SMILES O=c1ccn([C@@H]2O[C@H](COP(=O)([O-])[O-])[C@@H](O)[C@H]2O)c(=O)[nH]1
- 2 x H(+) [hydron]: CHEBI:15378; formula H, charge 1; SMILES [H+]
Reaction SMILES (left to right): CC(=O)N[C@H]1[C@@H](OP(=O)([O-])OP(=O)([O-])OC[C@H]2O[C@@H](N3C=CC(=O)NC3=O)[C@H](O)[C@@H]2O)O[C@H](CO)[C@H](O)[C@@H]1O.[H]O[H]>>CC(=O)N[C@H]1[C@@H](OP(=O)([O-])[O-])O[C@H](CO)[C@H](O)[C@@H]1O.O=C1C=CN([C@@H]2O[C@H](COP(=O)([O-])[O-])[C@@H](O)[C@H]2O)C(=O)N1.[H+].[H+]
Status: approved, chemically balanced.

Literature: PMID:5337593
